MNXR94962: 3-oxoacyl-[acyl-carrier-protein] synthase (n-C18:1)

Reaction: CO2 (MNXM13) + 3-oxo-cis-vacc-11-enoyl-[acyl-carrier protein] (MNXM6840) + acyl carrier protein = carboxyacetyl-[acyl-carrier protein] (MNXM731937) + Cis-hexadec-9-enoyl-[acyl-carrier protein] (n-C16:1) (MNXM89949)
Not balanced or not checked.
Compounds:
- CO2 (MNXM13; chebi:16526), CO2, charge 0, SMILES O=C=O
- 3-oxo-cis-vacc-11-enoyl-[acyl-carrier protein] (MNXM6840; biggM:3ocvac11eACP)
- acyl carrier protein (named as in the source reaction)
- carboxyacetyl-[acyl-carrier protein] (MNXM731937; chebi:17330), C3H3O3S*, charge 0, SMILES [*]SC(=O)CC(=O)O
- Cis-hexadec-9-enoyl-[acyl-carrier protein] (n-C16:1) (MNXM89949; biggM:hdeACP), C27H49N2O8PS*, charge -1, SMILES [*]OP(=O)([O-])OCC(C)(C)C(O)C(=O)NCCC(=O)NCCSC(=O)CCCCCCCC=CCCCCCC
EC numbers: 2.3.1.179 (beta-ketoacyl-[acyl-carrier-protein] synthase II)

The same reaction in each source database:
- BiGG 3OAS181 (3-oxoacyl-[acyl-carrier-protein] synthase (n-C18:1)): 3-oxo-cis-vacc-11-enoyl-[acyl-carrier protein] + Acyl carrier protein + CO2 CO2 = H+ + Cis-hexadec-9-enoyl-[acyl-carrier protein] (n-C16:1) + Malonyl-[acyl-carrier protein]
- BiGG 3OAS181_1 (3-oxoacyl-[acyl-carrier-protein] synthase ((11Z)-n-C18:1)): 3-oxo-cis-vacc-11-enoyl-[acyl-carrier protein] + Acyl carrier protein + CO2 CO2 = H+ + Cis-hexadec-9-enoyl-[acyl-carrier protein] (n-C16:1) + Malonyl-[acyl-carrier protein]
